probable transcriptional regulator (PA3420)

Organism: Pseudomonas aeruginosa PAO1
Location: Unknown
General function: regulation of transcription, DNA-templated
Specific function: sequence-specific DNA binding transcription factor activity, DNA binding, protein binding